PRSS2
Organism: Homo sapiens
Modification: cleavage
Protein name: Trypsin-2

Substrates and sites (the sources may list a subunit or partner of the modifying enzyme):
F2RL1: Lys34 [SIGNOR; PMID 10978167]; Arg36 [SIGNOR; PMID 10978167]